Organism: Staphylococcus epidermidis (strain ATCC 35984 / DSM 28319 / BCRC 17069 / CCUG 31568 / BM 3577 / RP62A)

Sub-pathway: XMP from xanthine
Step 1 of 1: Xanthine phosphoribosyltransferase, gene xpt (SERP0067), UniProt Q5HRX4, EC 2.4.2.22
  XMP + diphosphate = xanthine + 5-phospho-alpha-D-ribose 1-diphosphate [RHEA:10800]
  Location: Cytoplasm
  Evidence for the pathway: by sequence model

Pathway: XMP biosynthesis via salvage pathway (purine metabolism) in Staphylococcus epidermidis (strain ATCC 35984 / DSM 28319 / BCRC 17069 / CCUG 31568 / BM 3577 / RP62A).
